Reaction class: C8y-C8y:O5x+*-*+S0:N4x+N4y-N4x+N4y
KEGG reaction class RC02315 (atom-type changes at the reaction centre, the different atoms and the matched atoms)

Substrate-product pairs:
* tRNA uridine / tRNA containing 2-thiouridine

Reactions:
* tRNA uridine + [Enzyme]-S-sulfanylcysteine + ATP <=> tRNA containing 2-thiouridine + [Enzyme]-cysteine + AMP + Diphosphate (R08700)

Orthologs:
* tRNA-uridine 2-sulfurtransferase [EC:2.8.1.13] (K00566)
